MNXR134014: reaction in the MetaNetX namespace

Reaction: N-Succinyl-D-glutamine (MNXM164966) = N-Succinyl-L-glutamine (MNXM164976)
Not balanced or not checked.
Compounds:
- N-Succinyl-D-glutamine (MNXM164966; sabiorkM:24568)
- N-Succinyl-L-glutamine (MNXM164976; sabiorkM:24630)
EC numbers: 5.1.1

The same reaction in each source database:
- SABIO-RK 9803: N-Succinyl-L-glutamine = N-Succinyl-D-glutamine
